A human gene variant entry

[Variations]
* mutations; OmimVar: 104760

[Networks]
* Alzheimer disease (nt06460)
* Pathways of neurodegeneration (nt06466)
* Unfolded protein response (nt06534)
* IgSF CAM signaling (nt06546)

[Diseases]
* Alzheimer disease (H00056)
* Cerebral amyloid angiopathy (H01185)

Name of this variant: APP mutation
KEGG variant 351v1, Homo sapiens
Type: 
Gene: APP  amyloid-beta precursor protein isoform a precursor

[References]
* Zhang G et al. Clinical characterization of an APP mutation (V717I) in five Han Chinese families with early-onset Alzheimer's disease. J Neurol Sci 372:379-386 (2017) doi:10.1016/j.jns.2016.10.039
* Finckh U et al. Novel mutations and repeated findings of mutations in familial Alzheimer disease. Neurogenetics 6:85-9 (2005) doi:10.1007/s10048-005-0211-x
* Chartier-Harlin MC et al. Early-onset Alzheimer's disease caused by mutations at codon 717 of the beta-amyloid precursor protein gene. Nature 353:844-6 (1991) PMID:1944558
* Walsh DM et al. In vitro studies of amyloid beta-protein fibril assembly and toxicity provide clues to the aetiology of Flemish variant (Ala692-->Gly) Alzheimer's disease. Biochem J 355:869-77 (2001) doi:10.1042/bj3550869
